EC 1.14.13.245: assimilatory dimethylsulfide S-monooxygenase

Reaction catalysed:
- dimethyl sulfide + NADH + O2 + H(+) = dimethyl sulfoxide + NAD(+) + H2O
- dimethyl sulfoxide + NADH + O2 + H(+) = dimethyl sulfone + NAD(+) + H2O
Comments:
- The enzyme, studied from the bacterium Acinetobacter sp. strain 20B, is very similar to EC 1.14.13.244.
- It consists of a multisubunit oxygenease component that contains the active site and a dinuclear iron center, a reductase component that contains FAD and one iron-sulfur cluster, and a regulatory component.
- The three components comprise five different polypeptides.
- The enzyme catalyzes the first two steps of a dimethyl sulfide oxidation pathway in this organism.
Class: Oxidoreductases (EC 1.-.-.-) > Acting on paired donors, with incorporation or reduction of molecular oxygen. The oxygen incorporated need not be derived from O2 (EC 1.14.-.-) > With NADH or NADPH as one donor, and incorporation of one atom of oxygen (EC 1.14.13.-)
Rhea reactions: dimethyl sulfoxide + NADH + O2 + H(+) = dimethyl sulfone + NAD(+) + H2O (RHEA:57956); dimethyl sulfide + NADH + O2 + H(+) = dimethyl sulfoxide + NAD(+) + H2O (RHEA:57960)
